Ubiquitin-conjugating enzyme E2 O (gene UBE2O, UniProt Q9C0C9, HMDBP09303, locus 17q25.1); also called Ubiquitin carrier protein O, Ubiquitin-conjugating enzyme E2 of 230 kDa, Ubiquitin-conjugating enzyme E2-230K, Ubiquitin-protein ligase O

Organism: Homo sapiens
Type: enzyme
EC: 2.3.2.24
General function: Involved in acid-amino acid ligase activity
Specific function: Catalyzes the covalent attachment of ubiquitin to other proteins (By similarity).
Domains: UQ_con (PF00179)

Reactions
Adenosine triphosphate + ubiquitin + protein lysine = Adenosine monophosphate + Pyrophosphate + protein N-ubiquityllysine (experimental data)

Pathways
protein ubiquitination; Ubiquitin mediated proteolysis (map04120)

Associated metabolites
Adenosine monophosphate; Pyrophosphate; Adenosine triphosphate; Phosphate

Gene Ontology
Function: catalytic activity; ligase activity; small conjugating protein ligase activity; acid-amino acid ligase activity; ligase activity, forming carbon-nitrogen bonds
Molecular function: ubiquitin-protein ligase activity; ATP binding
Process: regulation of macromolecule metabolic process; macromolecule metabolic process; regulation of metabolic process; macromolecule modification; protein modification process; post-translational protein modification; regulation of biological process; regulation of protein metabolic process; biological regulation; metabolic process

References
PMID 14702039, PMID 15489334, PMID 18669648, PMID 19690332, PMID 19413330, PMID 16625196, PMID 17974005, PMID 18220336, PMID 17287340, PMID 11214970, PMID 11311559